Schematic summary of the photoneuroendocrine control of food intake and body weight
On the value of seasonal mammals for identifying mechanisms underlying the control of food intake and body weight. Francis J.P. Ebling. Horm Behav. 2014 Jun;66(1):56-65. PMC4064697, F2

Schematic summary of the photoneuroendocrine control of food intake and body weight. Photoperiodic information detected by melanopsin-expressing ganglion cells in the retina is relayed via the retinohypothalamic tract (RHT) and suprachiasmatic nucleus (SCN) to the pineal gland, thereby regulating the nocturnal duration of melatonin secretion. The box indicates key points of this pathway, SCN efferents project to the paraventricular nucleus (PVN), where presympathetic fibers project to sympathetic cell soma in the intermediolateral column (IMLC) in the spinal cord. Preganglionic fibers terminate in the superior cervical ganglion (SCG), innervating postganglionic fibers which terminate in the pineal gland. Melatonin signals to the pars tuberalis, promoting TSHβ production in long photoperiods (LD) that binds to its cognate receptor in tanycytes, and upregulates type 2 deiodinase (DIO2) expression and possibly signaling in the retinoic acid (RA) pathway [RARα: CRBP1: CRABP2: RALDH1:]. Thyroxine (T4) is taken up from the circulation via MCT8 transporters, and in LD is converted by DIO2 to tri-iodothyronine (T3), which exerts local anabolic actions within the mediobasal hypothalamus. In short photoperiods (SD), the long nocturnal duration of melatonin reduces TSHβ production, expression of type 3 deiodinase (DIO3) is upregulated, thus inactive metabolites of T4 such as reverse T3 (rT3) are produced resulting in a catabolic state.

Automatic matches of the figure's words to Homo sapiens gene names (unchecked): TSHB, TSHR, DIO2, DIO3, RARA, CRABP2
